Ligand: Klrg1
Organism: Mus musculus
Protein name: Killer cell lectin-like receptor subfamily G member 1

Receptors in cell-cell communication lists:
Cdh1 (Cadherin-1): listed by ConnectomeDB2025; most lists have ligand and receptor the other way round; PMID 16461340, 19855082
Cdh2 (Cadherin-2): listed by ConnectomeDB2025; PMID 16461340, 19855082
Cdh4 (Cadherin-4): listed by ConnectomeDB2025; PMID 16461340